Testosterone
Macaca radiata, Comparative Toxicogenomics Database, MeSH D013739

Effects on cell and tissue processes:
- [Norethindrone results in decreased abundance of Testosterone] which results in decreased spermatogenesis, in Testis (PMID 21153203)
